Caption: At the top is an image of a reconstructed SNc DA neuron showing the pacemaker driven somatic spiking and dendritic Ca2+ oscillations associated with pacemaking. This dendritic Ca2+ influx is attributable almost entirely to flux through Cav1.3 Ca2+ channels. At the bottom is a cartoon depicting the hypothetical mechanisms involved in elevating mitochondrial oxidative stress. Ca2+ influx through Cav1.3 channels is either sequestered in the endoplasmic reticulum by uptake through smooth endoplasmic reticulum Ca2+ (SERCA) pumps or taken up by mitochondria through channels created by voltage dependent anion channels (VDAC) and Ca2+ uniporter (UP); the extent to which this pathway is important is in question (hence the question mark on the arrow). Ca2+ could also enter mitochondria through this VDAC/UP channel at points of apposition between the ER and mitochondra where inositol trisphosphate receptors (IP3) and/or ryanodine receptors (IP3R/RYR) are positioned at specializations – mitochondrial associated membrane (MAM). This entry route has not been established in SNc DA neurons, hence the question mark. Ca2+ entering through Cav1.3 channels is moved back across the plasma membrane through either the Ca2+-ATPase (PMCA) or through a Na+/Ca2+ exchanger (NCX) that relies upon the Na+ gradient maintained by the Na/K ATPase at energetic cost; leading to conversion of ATP to ADP. ADP and ATP are exchanged by mitochondria with the VDAC and adenine nucleotide transporter (ANT). ADP stimulates oxidative phosphorylation. Ca2+ entering the mitochondrial matrix can stimulate enzymes of the tricarboxylic acid (TCA) cycle that produces reducing equivalents for the electron transport chain (ETC); complex I through V are shown at the inner mitochondrial membrane; complex V (ATP synthase) uses the electrochemical gradient to convert adenosine diphosphate (ADP) and inorganic phosphate to adenosine triphosphate (ATP). Electron movement along the ETC generates superoxide, leading to the production of reactive oxygen species (ROS) that can produce a variety of deleterious effects that can be viewed as accelerated aging (red arrow at the bottom). One other action of ROS is to promote opening of the mitochondrial permeability transition pore (mPTP); irreversible opening of the mPTP leads to release of pro-apoptetic factors into the cytosol. A basic question is whether reversible opening of the mPTP is possible under conditions of mild oxidative stress; mPTP opening and depolarization of the inner mitochondrial membrane could serve to diminish ROS production. Ca2+ is removed from mitochondrial through mitochrondrial Na+/Ca2+ exchangers (NCXs). Lastly, genetic mutations associated with Parkinson's disease, like those to DJ-1 or PINK1, might directly compromise the competence of mitochondria, leading to accelerated aging or increased oxidative stress.
Paper: Calcium, cellular aging, and selective neuronal vulnerability in Parkinson's disease. D. James Surmeier, et al. Cell Calcium. ;47(2):175-182. PMC3235732, F2
Pathway figure: Calcium, cellular aging, and selective neuronal vulnerability in Parkinson's disease
